# STEAP3 mutation
KEGG variant 55240v1, Homo sapiens
Type: Loss of function
Gene: STEAP3  metalloreductase STEAP3 isoform b

## Variations
* mutations; OmimVar: 609671

## Networks
* Ferroptosis (nt06525)

## Diseases
* Hypochromic microcytic anemia (H01196)

## References
* Grandchamp B et al. A novel type of congenital hypochromic anemia associated with a nonsense mutation in the STEAP3/TSAP6 gene. Blood 118:6660-6 (2011) PMID:22031863
* Wu L et al. miR-124-3p delivered by exosomes from heme oxygenase-1 modified bone marrow mesenchymal stem cells inhibits ferroptosis to attenuate ischemia-reperfusion  injury in steatotic grafts. J Nanobiotechnology 20:196 (2022) doi:10.1186/s12951-022-01407-8
